A biochemical reaction

[Equation]
Cob(I)yrinate a,c diamide + ATP <=> Adenosyl cobyrinate a,c diamide + Triphosphate

[Compounds]
* ATP (C00002, C10H16N5O13P3)
* Triphosphate (C00536, H5P3O10)
* Cob(I)yrinate a,c diamide (C06505, C45H61CoN6O12)
* Adenosyl cobyrinate a,c diamide (C06506, C55H73CoN11O15)

[Substrate-product pairs]
* Cob(I)yrinate a,c diamide / Adenosyl cobyrinate a,c diamide (RC00533)

[Pathways]
* Porphyrin metabolism (map00860)
* Metabolic pathways (map01100)

Name of this reaction: ATP:cob(I)yrinic acid-a,c-diamide Cobeta-adenosyltransferase
KEGG reaction R05220

[Enzymes]
* corrinoid adenosyltransferase (EC 2.5.1.17)

[Orthologs]
* cob(I)alamin adenosyltransferase (MMAB, pduO, K00798): human MMAB
* cob(I)alamin adenosyltransferase (cobA, btuR, K19221): E. coli btuR

[Cross-references]
* RHEA: 11531
